Reaction: a (9Z,12Z)-octadecadienoyl-containing triacyl-sn-glycerol (MNXM1089575) + an N-(omega-hydroxy-ultra-long chain fatty acyl)-sphingoid base (MNXM743360) = a diacylglycerol (MNXM738567) + an N-[omega-(9Z,12Z-octadecadienoyloxy)-O-ultra-long chain fatty acyl]-sphingoid base (MNXM743361)
Not balanced or not checked.

The same reaction in each source database:
- Rhea: an N-(omega-hydroxy-ultra-long chain fatty acyl)-sphingoid base + a (9Z,12Z)-octadecadienoyl-containing triacyl-sn-glycerol = an N-[omega-(9Z,12Z-octadecadienoyloxy)-O-ultra-long chain fatty acyl]-sphingoid base + a diacylglycerol

Names: omega-hydroxyceramide transacylase
EC numbers: 2.3.1.296 (omega-hydroxyceramide transacylase)
Source identifiers: Rhea 61528
MetaNetX MNXR171672
